BRWD1
Organism: Homo sapiens
Identifier: Q9NSI6
Protein name: Bromodomain and WD repeat-containing protein 1

Regulation collected from pathway and interaction resources:
ATM (Serine-protein kinase ATM) acts on BRWD1 [SPIKE; PMID 17525332]
AR (Androgen receptor) regulates transcription of BRWD1 [HTRIdb; PMID 20610535]

Intercellular roles and location: intracellular, receptor